Reaction catalysed:
- tRNA(Lys) + L-lysine + ATP = L-lysyl-tRNA(Lys) + AMP + diphosphate
Rhea reactions: tRNA(Lys) + L-lysine + ATP = L-lysyl-tRNA(Lys) + AMP + diphosphate (RHEA:20792)
Cofactors recorded on its proteins: Mg(2+) (447), Zn(2+) (4), Ca(2+) (2)

- Mycobacterium tuberculosis (strain CDC 1551 / Oshkosh): lysX (P9WFU6), lysS1 (P9WFU8)
- Mycobacterium tuberculosis (strain F11): lysX (A5WMW1)
- Mycobacterium tuberculosis (strain KZN 1435 / MDR): lysX (C6DS31)
- Mycobacterium ulcerans (strain Agy99): lysX (A0PP57)
- Mycobacteroides abscessus (strain ATCC 19977 / DSM 44196 / CCUG 20993 / CIP 104536 / JCM 13569 / NCTC 13031 / TMC 1543 / L948) (Mycobacterium abscessus): lysX (B1MAX9)
- Mycolicibacterium gilvum (strain PYR-GCK) (Mycobacterium gilvum (strain PYR-GCK)): lysX (A4T9U2), lysS (A4T5M9)
- Mycolicibacterium paratuberculosis (strain ATCC BAA-968 / K-10) (Mycobacterium paratuberculosis): lysX (Q740J9)
- Mycolicibacterium smegmatis (strain ATCC 700084 / mc(2)155) (Mycobacterium smegmatis): lysX (A0QYV1)
- Mycolicibacterium vanbaalenii (strain DSM 7251 / JCM 13017 / BCRC 16820 / KCTC 9966 / NRRL B-24157 / PYR-1) (Mycobacterium vanbaalenii): lysX (A1TAC7)
- Mycoplasma capricolum subsp. capricolum (strain California kid / ATCC 27343 / NCTC 10154): lysS (Q2SR35)
- Mycoplasma mobile (strain ATCC 43663 / 163K / NCTC 11711) (Mesomycoplasma mobile): lysS (Q6KIP6)
- Mycoplasma mycoides subsp. mycoides SC (strain CCUG 32753 / NCTC 10114 / PG1): lysS (Q6MUG2)
- Mycoplasmoides gallisepticum (strain R(low / passage 15 / clone 2)) (Mycoplasma gallisepticum): lysS (Q7NC34)
- Mycoplasmoides genitalium (strain ATCC 33530 / DSM 19775 / NCTC 10195 / G37) (Mycoplasma genitalium): lysS (P47382)
- Mycoplasmoides pneumoniae (strain ATCC 29342 / M129 / Subtype 1) (Mycoplasma pneumoniae): lysS (P75500)
- Mycoplasmopsis fermentans (strain ATCC 19989 / NBRC 14854 / NCTC 10117 / PG18) (Mycoplasma fermentans): lysS (Q49158)
- Mycoplasmopsis pulmonis (strain UAB CTIP) (Mycoplasma pulmonis): lysS1 (Q98QH1), lysS2 (Q98QG4)
- Mycoplasmopsis synoviae (strain 53) (Mycoplasma synoviae): lysS (Q4A5F3)
- Natronomonas pharaonis (strain ATCC 35678 / DSM 2160 / CIP 103997 / JCM 8858 / NBRC 14720 / NCIMB 2260 / Gabara) (Halobacterium pharaonis): lysS (Q3IRL7)
- Neisseria gonorrhoeae (strain ATCC 700825 / FA 1090): lysS (Q5F6U2)
- Neisseria gonorrhoeae (strain NCCP11945): lysS (B4RP57)
- Neisseria meningitidis serogroup A / serotype 4A (strain DSM 15465 / Z2491): lysS (Q9JTT7)
- Neisseria meningitidis serogroup B (strain ATCC BAA-335 / MC58): lysS (Q9JYU6)
- Neisseria meningitidis serogroup C / serotype 2a (strain ATCC 700532 / DSM 15464 / FAM18): lysS (A1KUN1)
- Nitrosomonas europaea (strain ATCC 19718 / CIP 103999 / KCTC 2705 / NBRC 14298): lysS (Q82SH1)
- Nocardia farcinica (strain IFM 10152): lysX (Q5Z3P6)
- Nostoc punctiforme (strain ATCC 29133 / PCC 73102): lysS (B2J384)
- Nostoc sp. (strain PCC 7120 / SAG 25.82 / UTEX 2576): lysS (Q8YPW9)
- Oceanobacillus iheyensis (strain DSM 14371 / CIP 107618 / JCM 11309 / KCTC 3954 / HTE831): lysS (Q8EU10)
- Onion yellows phytoplasma (strain OY-M): lysS (Q6YPY6)
- Oryza sativa subsp. japonica (Rice): Os03g0586800 (Q6F2U9)
- Parabacteroides distasonis (strain ATCC 8503 / DSM 20701 / CIP 104284 / JCM 5825 / NCTC 11152): lysS (A6L8C6)
- Paraburkholderia phymatum (strain DSM 17167 / CIP 108236 / LMG 21445 / STM815) (Burkholderia phymatum): lysS (B2JIY1)
- Paraburkholderia phytofirmans (strain DSM 17436 / LMG 22146 / PsJN) (Burkholderia phytofirmans): lysS (B2SXV7)
- Paraburkholderia xenovorans (strain LB400): lysS (Q13WZ5)
- Parasynechococcus marenigrum (strain WH8102): lysS (Q7U9X5)
- Pasteurella multocida (strain Pm70): lysS (P57822)
- Pectobacterium atrosepticum (strain SCRI 1043 / ATCC BAA-672) (Erwinia carotovora subsp. atroseptica): lysS (Q6D945)
- Pectobacterium carotovorum subsp. carotovorum (strain PC1): lysS (C6D8Z6)
- Pediococcus pentosaceus (strain ATCC 25745 / CCUG 21536 / LMG 10740 / 183-1w): lysS (Q03E09)
- Pelodictyon phaeoclathratiforme (strain DSM 5477 / BU-1): lysS (B4SB22)
- Pelotomaculum thermopropionicum (strain DSM 13744 / JCM 10971 / SI): lysS (A5D5Q4)
- Phocaeicola vulgatus (strain ATCC 8482 / DSM 1447 / JCM 5826 / CCUG 4940 / NBRC 14291 / NCTC 11154) (Bacteroides vulgatus): lysS (A6L7P5)
- Photobacterium profundum (strain SS9): lysS (Q6LUN2)
- Photorhabdus laumondii subsp. laumondii (strain DSM 15139 / CIP 105565 / TT01) (Photorhabdus luminescens subsp. laumondii): lysS (Q7N1C8)
- Phytoplasma australiense: lysS (B1VA97)
- Picrophilus torridus (strain ATCC 700027 / DSM 9790 / JCM 10055 / NBRC 100828 / KAW 2/3): lysS (Q6L1V1)
- Polynucleobacter asymbioticus (strain DSM 18221 / CIP 109841 / QLW-P1DMWA-1) (Polynucleobacter necessarius subsp. asymbioticus): lysS (A4SYX2)
- Polynucleobacter necessarius subsp. necessarius (strain STIR1): lysS (B1XTS4)
- Porphyromonas gingivalis (strain ATCC 33277 / DSM 20709 / CIP 103683 / JCM 12257 / NCTC 11834 / 2561): lysS (B2RJY1)
- Porphyromonas gingivalis (strain ATCC BAA-308 / W83): lysS (Q7MUV7)
- Prochlorococcus marinus (strain MIT 9211): lysS (A9BD62)
- Prochlorococcus marinus (strain MIT 9215): lysS (A8G7C4)
- Prochlorococcus marinus (strain MIT 9301): lysS (A3PFA8)
- Prochlorococcus marinus (strain MIT 9303): lysS (A2C629)
- Prochlorococcus marinus (strain MIT 9312): lysS (Q318C3)
- Prochlorococcus marinus (strain MIT 9313): lysS (Q7U3A4)
- Prochlorococcus marinus (strain MIT 9515): lysS (A2BZ03)
- Prochlorococcus marinus (strain SARG / CCMP1375 / SS120): lysS (Q7V9Q0)
- Prochlorococcus marinus subsp. pastoris (strain CCMP1986 / NIES-2087 / MED4): lysS (Q7UZP0)
- Proteus mirabilis (strain HI4320): lysS (B4F0M6)
- Pseudomonas aeruginosa (strain ATCC 15692 / DSM 22644 / CIP 104116 / JCM 14847 / LMG 12228 / 1C / PRS 101 / PAO1): lysS (Q9HXU0)
- Pseudomonas aeruginosa (strain LESB58): lysS (B7V0Z5)
- Pseudomonas aeruginosa (strain UCBPP-PA14): lysS (Q02RH2)
- Pseudomonas entomophila (strain DSM 28517 / CCUG 61470 / CECT 7985 / L48): lysS (Q1IDW1)
- Pseudomonas fluorescens (strain ATCC BAA-477 / NRRL B-23932 / Pf-5): lysS (Q4KHL4)
- Pseudomonas fluorescens (strain Pf0-1): lysS (Q3KHF3)
- Pseudomonas paraeruginosa (strain DSM 24068 / PA7) (Pseudomonas aeruginosa (strain PA7)): lysS (A6V187)
- Pseudomonas putida (strain ATCC 47054 / DSM 6125 / CFBP 8728 / NCIMB 11950 / KT2440): lysS (Q88MS3)
- Pseudomonas putida (strain ATCC 700007 / DSM 6899 / JCM 31910 / BCRC 17059 / LMG 24140 / F1): lysS (A5W890)
- Pseudomonas putida (strain GB-1): lysS (B0KRL5)
- Pseudomonas putida (strain W619): lysS (B1JD39)
- Pseudomonas savastanoi pv. phaseolicola (strain 1448A / Race 6) (Pseudomonas syringae pv. phaseolicola (strain 1448A / Race 6)): lysS (Q48F26)
- Pseudomonas syringae pv. syringae (strain B728a): lysS (Q4ZWW0)
- Pseudomonas syringae pv. tomato (strain ATCC BAA-871 / DC3000): lysS (Q886S6)
- Pseudothermotoga lettingae (strain ATCC BAA-301 / DSM 14385 / NBRC 107922 / TMO) (Thermotoga lettingae): lysS (A8F4K1)
- Psychrobacter arcticus (strain DSM 17307 / VKM B-2377 / 273-4): lysS (Q4FSV2)
- Psychrobacter cryohalolentis (strain ATCC BAA-1226 / DSM 17306 / VKM B-2378 / K5): lysS (Q1QAW5)
- Psychrobacter sp. (strain PRwf-1): lysS (A5WFG0)
- Psychromonas ingrahamii (strain DSM 17664 / CCUG 51855 / 37): lysS (A1T047)
- Pyrococcus abyssi (strain GE5 / Orsay): lysS (Q9V270)
- Pyrococcus furiosus (strain ATCC 43587 / DSM 3638 / JCM 8422 / Vc1): lysS (Q8U4F3)
- Pyrococcus horikoshii (strain ATCC 700860 / DSM 12428 / JCM 9974 / NBRC 100139 / OT-3): lysS (O57963)
- Ralstonia nicotianae (strain ATCC BAA-1114 / GMI1000) (Ralstonia solanacearum): lysS (Q8Y0L5)
- Ralstonia pickettii (strain 12J): lysS (B2U8U9)
- Rattus norvegicus (Rat): Kars1 (Q5XIM7)
- Rhizobium etli (strain ATCC 51251 / DSM 11541 / JCM 21823 / NBRC 15573 / CFN 42): lysS (Q2K424)
- Rhizobium etli (strain CIAT 652): lysS (B3Q0S4)
- Rhizobium johnstonii (strain DSM 114642 / LMG 32736 / 3841) (Rhizobium leguminosarum bv. viciae): lysS (Q1MBK9)
- Rhizobium leguminosarum bv. trifolii (strain WSM2304): lysS (B5ZQW5)
- Rhizobium meliloti (strain 1021) (Ensifer meliloti) (Sinorhizobium meliloti): lysS (O87821)
- Rhodococcus erythropolis (strain PR4 / NBRC 100887): lysX (C0ZL89)
- Rhodococcus jostii (strain RHA1): lysX (Q0SAA3)
- Rhodococcus opacus (strain B4): lysX (C1B7Z5)
- Rickettsia africae (strain ESF-5): lysS (C3PN86)
- Rickettsia akari (strain Hartford): lysS (A8GN71)
- Rickettsia bellii (strain OSU 85-389): lysS (A8GVK6)
- Rickettsia bellii (strain RML369-C): lysS (Q1RI62)
- Rickettsia canadensis (strain McKiel): lysS (A8EZ69)
- Rickettsia conorii (strain ATCC VR-613 / Malish 7): lysS (Q92IB5)
- Rickettsia felis (strain ATCC VR-1525 / URRWXCal2) (Rickettsia azadi): lysS (Q4ULZ0)
- Rickettsia massiliae (strain Mtu5): lysS (A8F1D8)
- Rickettsia peacockii (strain Rustic): lysS (C4K2E4)
- Rickettsia prowazekii (strain Madrid E): lysS (Q9ZDF8)
- Rickettsia rickettsii (strain Iowa): lysS (B0BX92)
- Rickettsia rickettsii (strain Sheila Smith): lysS (A8GRT7)
- Rickettsia typhi (strain ATCC VR-144 / Wilmington): lysS (Q68X04)
- Roseiflexus castenholzii (strain DSM 13941 / HLO8): lysS (A7NFC6)
- Roseiflexus sp. (strain RS-1): lysS (A5UPG6)
- Roseobacter denitrificans (strain ATCC 33942 / OCh 114) (Erythrobacter sp. (strain OCh 114)) (Roseobacter denitrificans): lysS (Q16AV0)
- Ruthia magnifica subsp. Calyptogena magnifica: lysS (A1AWN8)
- Saccharolobus solfataricus (strain ATCC 35092 / DSM 1617 / JCM 11322 / P2) (Sulfolobus solfataricus): lysS (P95970)
- Saccharomyces cerevisiae (strain ATCC 204508 / S288c) (Baker's yeast): KRS1 (P15180), MSK1 (P32048)
- Salmonella agona (strain SL483): lysS (B5F5G4)
- Salmonella arizonae (strain ATCC BAA-731 / CDC346-86 / RSK2980): lysS (A9MRI4)
- Salmonella choleraesuis (strain SC-B67): lysS (Q57K76)
- Salmonella dublin (strain CT_02021853): lysS (B5FUF3)
- Salmonella enteritidis PT4 (strain P125109): lysS (B5QXG7)
- Salmonella gallinarum (strain 287/91 / NCTC 13346): lysS (B5RE01)
- Salmonella heidelberg (strain SL476): lysS (B4TGW0)
- Salmonella newport (strain SL254): lysS (B4T535)
- Salmonella paratyphi A (strain AKU_12601): lysS (B5BFK5)
- Salmonella paratyphi A (strain ATCC 9150 / SARB42): lysS (Q5PL30)
- Salmonella paratyphi B (strain ATCC BAA-1250 / SPB7): lysS (A9N3L6)
- Salmonella paratyphi C (strain RKS4594): lysS (C0PY12)
- Salmonella schwarzengrund (strain CVM19633): lysS (B4TUQ8)
- Salmonella typhi: lysS (Q8Z3X8)
- Salmonella typhimurium (strain LT2 / SGSC1412 / ATCC 700720): lysS (P28354)
- Schizosaccharomyces pombe (strain 972 / ATCC 24843) (Fission yeast): krs1 (Q9UUE6), msk1 (O74858)
- Serratia proteamaculans (strain 568): lysS (A8GIP4)
- Shewanella amazonensis (strain ATCC BAA-1098 / SB2B): lysS (A1S9M3)
- Shewanella baltica (strain OS155 / ATCC BAA-1091): lysS (A3D0Y5)
- Shewanella baltica (strain OS185): lysS (A6WS29)
- Shewanella baltica (strain OS195): lysS (A9L1I0)
- Shewanella denitrificans (strain OS217 / ATCC BAA-1090 / DSM 15013): lysS (Q12JH2)
- Shewanella frigidimarina (strain NCIMB 400): lysS (Q087X1)
- Shewanella halifaxensis (strain HAW-EB4): lysS (B0TTP2)
- Shewanella loihica (strain ATCC BAA-1088 / PV-4): lysS (A3QB36)
- Shewanella oneidensis (strain ATCC 700550 / JCM 31522 / CIP 106686 / LMG 19005 / NCIMB 14063 / MR-1): lysS (Q8EI58)
- Shewanella pealeana (strain ATCC 700345 / ANG-SQ1): lysS (A8H0J7)
- Shewanella piezotolerans (strain WP3 / JCM 13877): lysS (B8CU98)
- Shewanella putrefaciens (strain CN-32 / ATCC BAA-453): lysS (A4Y9X9)
- Shewanella sediminis (strain HAW-EB3): lysS (A8FRH9)
- Shewanella sp. (strain ANA-3): lysS (A0L0F1)
- Shewanella sp. (strain MR-4): lysS (Q0HM10)
- Shewanella sp. (strain MR-7): lysS (Q0HRS5)
- Shewanella sp. (strain W3-18-1): lysS (A1RGF1)
- Shewanella woodyi (strain ATCC 51908 / MS32): lysS (B1KFR7)
- Shigella boydii serotype 18 (strain CDC 3083-94 / BS512): lysS (B2U0Q7)
- Shigella boydii serotype 4 (strain Sb227): lysS (Q31WF2)
- Shigella dysenteriae serotype 1 (strain Sd197): lysS (Q32BV3)
- Shigella flexneri: lysS (Q83JU6)
- Shigella flexneri serotype 5b (strain 8401): lysS (Q0T106)
- Shouchella clausii (strain KSM-K16) (Alkalihalobacillus clausii): lysS (Q5WLU5)
- Sinorhizobium medicae (strain WSM419) (Ensifer medicae): lysS (A6UDA0)
- Sodalis glossinidius (strain morsitans): lysS (Q2NRG1)
- Solanum lycopersicum (Tomato) (Lycopersicon esculentum): LYSRS (Q43776)
- Staphylococcus aureus: lysS (Q53638)
- Staphylococcus aureus (strain COL): lysS (Q5HIF7)
- Staphylococcus aureus (strain MRSA252): lysS (Q6GJF4)
- Staphylococcus aureus (strain MSSA476): lysS (Q6GBX1)
- Staphylococcus aureus (strain MW2): lysS (Q8NXZ0)
- Staphylococcus aureus (strain Mu3 / ATCC 700698): lysS (A7WYS8)
- Staphylococcus aureus (strain Mu50 / ATCC 700699): lysS (P67609)
- Staphylococcus aureus (strain N315): lysS (P67610)
- Staphylococcus aureus (strain NCTC 8325 / PS 47): lysS (Q2G0Q3)
- Staphylococcus aureus (strain USA300): lysS (Q2FJC3)
- Staphylococcus aureus (strain bovine RF122 / ET3-1): lysS (Q2YVW8)
- Staphylococcus epidermidis (strain ATCC 12228 / FDA PCI 1200): lysS (Q8CQV5)
- Staphylococcus epidermidis (strain ATCC 35984 / DSM 28319 / BCRC 17069 / CCUG 31568 / BM 3577 / RP62A): lysS (Q5HRN7)
- Staphylococcus haemolyticus (strain JCSC1435): lysS (Q4L3H5)
- Staphylococcus saprophyticus subsp. saprophyticus (strain ATCC 15305 / DSM 20229 / NCIMB 8711 / NCTC 7292 / S-41): lysS (Q49V26)
- Streptococcus agalactiae serotype III (strain NEM316): lysS (Q8E656)
- Streptococcus agalactiae serotype Ia (strain ATCC 27591 / A909 / CDC SS700): lysS (Q3K1V5)
- Streptococcus agalactiae serotype V (strain ATCC BAA-611 / 2603 V/R): lysS (Q8E0I1)
- Streptococcus gordonii (strain Challis / ATCC 35105 / BCRC 15272 / CH1 / DL1 / V288): lysS (A8AW92)
- Streptococcus mutans serotype c (strain ATCC 700610 / UA159): lysS (Q8DUW8)
- Streptococcus pneumoniae (strain ATCC BAA-255 / R6): lysS (Q8CWS5)
- Streptococcus pneumoniae (strain CGSP14): lysS (B2IN95)
- Streptococcus pneumoniae (strain Hungary19A-6): lysS (B1IAN6)
- Streptococcus pneumoniae serotype 19F (strain G54): lysS (B5E317)
- Streptococcus pneumoniae serotype 2 (strain D39 / NCTC 7466): lysS (Q04LI2)
- Streptococcus pneumoniae serotype 4 (strain ATCC BAA-334 / TIGR4): lysS (Q97RS9)
- Streptococcus pyogenes serotype M1: lysS (Q9A0V7)
- Streptococcus pyogenes serotype M18 (strain MGAS8232): lysS (Q8P1X6)
- Streptococcus pyogenes serotype M3 (strain ATCC BAA-595 / MGAS315): lysS (P0DG46)
- Streptococcus pyogenes serotype M3 (strain SSI-1): lysS (P0DG47)
- Streptococcus pyogenes serotype M49 (strain NZ131): lysS (B5XKG9)
- Streptococcus pyogenes serotype M5 (strain Manfredo): lysS (A2RFR7)
- Streptococcus pyogenes serotype M6 (strain ATCC BAA-946 / MGAS10394): lysS (Q5XD62)
- Streptococcus sanguinis (strain SK36): lysS (A3CP17)
- Streptococcus suis (strain 05ZYH33): lysS (A4VTP6)
- Streptococcus suis (strain 98HAH33): lysS (A4VZY0)
- Streptococcus thermophilus (strain ATCC BAA-491 / LMD-9): lysS (Q03LD3)
- Streptomyces coelicolor (strain ATCC BAA-471 / A3(2) / M145): lysS (Q9X895)
- Sulfolobus acidocaldarius (strain ATCC 33909 / DSM 639 / JCM 8929 / NBRC 15157 / NCIMB 11770): lysS (Q4JCI5)
- Synechococcus elongatus (strain ATCC 33912 / PCC 7942 / FACHB-805) (Anacystis nidulans R2): lysS (Q31KH4)
- Synechococcus sp. (strain ATCC 27144 / PCC 6301 / SAUG 1402/1) (Anacystis nidulans): lysS (Q5N1D9)
- Synechococcus sp. (strain CC9311): lysS (Q0IDW9)
- Synechococcus sp. (strain CC9605): lysS (Q3ANE6)
- Synechococcus sp. (strain CC9902): lysS (Q3B0J9)
- Synechococcus sp. (strain RCC307): lysS (A5GQ58)
- Synechococcus sp. (strain WH7803): lysS (A5GI38)
- Synechocystis sp. (strain ATCC 27184 / PCC 6803 / Kazusa): lysS (P73443)
- Syntrophomonas wolfei subsp. wolfei (strain DSM 2245B / Goettingen): lysS (Q0B0N3)
- Teredinibacter turnerae (strain ATCC 39867 / T7901): lysS (C5BRM0)
- Thermoanaerobacter pseudethanolicus (strain ATCC 33223 / 39E) (Clostridium thermohydrosulfuricum): lysS (B0KCE4)
- Thermoanaerobacter sp. (strain X514): lysS (B0K5C0)
- Thermococcus kodakarensis (strain ATCC BAA-918 / JCM 12380 / KOD1) (Pyrococcus kodakaraensis (strain KOD1)): lysS (Q5JHQ3)
- Thermoplasma acidophilum (strain ATCC 25905 / DSM 1728 / JCM 9062 / NBRC 15155 / AMRC-C165): lysS (P57677)
- Thermoplasma volcanium (strain ATCC 51530 / DSM 4299 / JCM 9571 / NBRC 15438 / GSS1): lysS (Q979B8)
- Thermosipho africanus (strain TCF52B): lysS (B7ID87)
- Thermosipho melanesiensis (strain DSM 12029 / CIP 104789 / BI429): lysS (A6LMS4)
- Thermosynechococcus vestitus (strain NIES-2133 / IAM M-273 / BP-1): lysS (Q8DMA9)
- Thermotoga maritima (strain ATCC 43589 / DSM 3109 / JCM 10099 / NBRC 100826 / MSB8): lysS (Q9X231)
- Thermotoga petrophila (strain ATCC BAA-488 / DSM 13995 / JCM 10881 / RKU-1): lysS (A5ILE6)
- Thermotoga sp. (strain RQ2): lysS (B1LAX6)
- Thermus thermophilus: lysS (P41255)
- Thermus thermophilus (strain ATCC 27634 / DSM 579 / HB8): lysS (Q5SJG7)
- Thermus thermophilus (strain ATCC BAA-163 / DSM 7039 / HB27): lysS (Q72JT9)
- Thioalkalivibrio sulfidiphilus (strain HL-EbGR7): lysS (B8GRJ2)
- Thiobacillus denitrificans (strain ATCC 25259 / T1): lysS (Q3SKD9)
- Tolumonas auensis (strain DSM 9187 / NBRC 110442 / TA 4): lysS (C4LCP0)
- Treponema pallidum (strain DSM 117211 / Nichols): lysS (O83650)
- Trichormus variabilis (strain ATCC 29413 / PCC 7937) (Anabaena variabilis): lysS (Q3M8C8)
- Ureaplasma parvum serovar 3 (strain ATCC 27815 / 27 / NCTC 11736): lysS (B1AI47)
- Ureaplasma parvum serovar 3 (strain ATCC 700970): lysS (Q9PR83)
- Ureaplasma urealyticum serovar 10 (strain ATCC 33699 / Western): lysS (B5ZAP2)
- Vairimorpha ceranae (strain BRL01) (Microsporidian parasite) (Nosema ceranae): NCER_100909 (C4V8R9)
- Variovorax paradoxus (strain S110): lysS (C5CSG3)
- Vesicomyosocius okutanii subsp. Calyptogena okutanii (strain HA): lysS (A5CWL4)
- Vibrio campbellii (strain ATCC BAA-1116): lysS (A7MXL2)
- Vibrio cholerae serotype O1 (strain ATCC 39315 / El Tor Inaba N16961): lysS (Q9KU60)
- Vibrio parahaemolyticus serotype O3:K6 (strain RIMD 2210633): lysS (Q87SB1)
- Vibrio vulnificus (strain CMCP6): lysS (Q8DEQ9)
- Vibrio vulnificus (strain YJ016): lysS (Q7MNP6)
- Wigglesworthia glossinidia brevipalpis: lysS (Q8D2B3)
- Wolinella succinogenes (strain ATCC 29543 / DSM 1740 / CCUG 13145 / JCM 31913 / LMG 7466 / NCTC 11488 / FDC 602W) (Vibrio succinogenes): lysS (Q7MAR1)
- Xanthomonas campestris pv. campestris (strain 8004): lysS (Q4UU84)
- Xanthomonas campestris pv. campestris (strain ATCC 33913 / DSM 3586 / NCPPB 528 / LMG 568 / P 25): lysS (Q9L3G6)
- Xanthomonas campestris pv. campestris (strain B100): lysS (B0RSQ8)
- Xanthomonas citri pv. citri (strain 306): lysS (Q8PLC6)
- Xanthomonas euvesicatoria pv. vesicatoria (strain 85-10) (Xanthomonas campestris pv. vesicatoria): lysS (Q3BUB6)
- Xanthomonas oryzae pv. oryzae (strain MAFF 311018): lysS (Q2P1U6)
- Xanthomonas oryzae pv. oryzae (strain PXO99A): lysS (B2SV97)
- Xylella fastidiosa (strain 9a5c): lysS (Q9PEB6)
- Xylella fastidiosa (strain M12): lysS (B0U572)
- Xylella fastidiosa (strain M23): lysS (B2I848)
- Xylella fastidiosa (strain Temecula1 / ATCC 700964): lysS (Q87EB3)
- Yersinia enterocolitica serotype O:8 / biotype 1B (strain NCTC 13174 / 8081): lysS (A1JPL4)
- Yersinia pestis: lysS (Q8ZHK5)
- Yersinia pestis (strain Pestoides F): lysS (A4TIC5)
- Yersinia pestis bv. Antiqua (strain Angola): lysS (A9R4M4)
- Yersinia pestis bv. Antiqua (strain Antiqua): lysS (Q1CB23)
- Yersinia pestis bv. Antiqua (strain Nepal516): lysS (Q1CF16)
- Yersinia pseudotuberculosis serotype I (strain IP32953): lysS (Q666T3)
- Yersinia pseudotuberculosis serotype IB (strain PB1/+): lysS (B2K0N6)
- Yersinia pseudotuberculosis serotype O:1b (strain IP 31758): lysS (A7FF39)
- Yersinia pseudotuberculosis serotype O:3 (strain YPIII): lysS (B1JPH6)

This is EC 6.1.1.6, lysine--tRNA ligase.
Other names: lysine translase; lysyl-tRNA synthetase
Class: Ligases (EC 6.-.-.-) > Forming carbon-oxygen bonds (EC 6.1.-.-) > Ligases forming aminoacyl-tRNA and related compounds (EC 6.1.1.-) (part 2 of 2)
